Protein lipoylation via endogenous pathway in Mycobacterium marinum (strain ATCC BAA-535 / M)

Class: Protein modification

Sub-pathway: protein N(6)-(lipoyl)lysine from octanoyl-[acyl-carrier-protein]
Step 1 of 2: Octanoyltransferase, gene lipB (MMAR_3285), UniProt B2HHL3, EC 2.3.1.181
  octanoyl-[ACP] + L-lysyl-[protein] = N(6)-octanoyl-L-lysyl-[protein] + holo-[ACP] + H(+) [RHEA:17665]
  Location: Cytoplasm
  Evidence for the pathway: by sequence model
Step 2 of 2: Lipoyl synthase, gene lipA (MMAR_3286), UniProt B2HHL4, EC 2.8.1.8
  [[Fe-S] cluster scaffold protein carrying a second [4Fe-4S](2+) cluster] + N(6)-octanoyl-L-lysyl-[protein] + 2 oxidized [2Fe-2S]-[ferredoxin] + 2 S-adenosyl-L-methionine + 4 H(+) = [[Fe-S] cluster scaffold protein] + N(6)-[(R)-dihydrolipoyl]-L-lysyl-[protein] + 4 Fe(3+) + 2 hydrogen sulfide + 2 5'-deoxyadenosine + 2 L-methionine + 2 reduced [2Fe-2S]-[ferredoxin] [RHEA:16585]
  Cofactors: [4Fe-4S] cluster
  Location: Cytoplasm
  Function: Catalyzes the radical-mediated insertion of two sulfur atoms into the C-6 and C-8 positions of the octanoyl moiety bound to the lipoyl domains of lipoate-dependent enzymes, thereby converting the octanoylated domains into lipoylated derivatives.
  Evidence for the pathway: by sequence model
